Organism: Homo sapiens

Regulation collected from pathway and interaction resources:
1. CTNNB1 (Catenin beta-1) induces transcription of [this gene product] [TFactS; PMID 12782598]
2. hsa-miR-125b targets the mRNA of [this gene product] [miRecords; PMID 18056640]

Intercellular roles and location: cell surface, extracellular, plasma membrane, plasma membrane transmembrane, receptor, transmembrane

Target: TSPAN8
Identifier: P19075
Protein name: Tetraspanin-8